Organism: Homo sapiens
Source: Surfaceome, subclasses

Members (5):
1. ATP1B1, ATP1B2, ATP1B3, ATP1B4, ATP4B

Category: ATP1B;AuxillaryTransportUnit